Organism: Homo sapiens

Components:
1. EPOP (Elongin BC and Polycomb repressive complex 2-associated protein, UniProt A6NHQ4)
2. EED (Polycomb protein EED, UniProt O75530)
3. SUZ12 (Polycomb protein SUZ12, UniProt Q15022)
4. EZH2 (Histone-lysine N-methyltransferase EZH2, UniProt Q15910)
5. RBBP7 (Histone-binding protein RBBP7, UniProt Q16576)
6. MTF2 (Metal-response element-binding transcription factor 2, UniProt Q9Y483)

EC: 2.1.1.356
Rhea reactions: RHEA:60292
PDB structures: 6LO2, 6U4Y, 7QJU, 5WG6, 5H14, 5H15, 5H17, 5H19, 5H24, 5H25, 5GSA
Evidence: biological system reconstruction evidence based on inference from background scientific knowledge used in manual assertion (ECO:0005547)
References: PMID 35800061, PMID 33514705

Complex: Polycomb repressive complex 2.1, EZH2-RBBP7-PCL2-EPOP variant
Complex Portal accession: CPX-2327
Also called: ESC/E(Z) complex; PRC2.1 complex

Histone-lysine N-methyltransferase which trimethylates Lys-10 (H3K9me3) and Lys-28 on histone H3 (H3K27me3) leading to transcriptional silencing of genes critical for development and stem cell differentiation. Also mediates mono and dimethylation of H3K27. PRC2 is preferably targeted to CpG islands in cells. EZH2, rather than EZH1, appears to be the main PRC2 methyltransferase and is responsible for the deposition of most H3K27me3 marks. MTF2 regulates the transcriptional networks during embryonic stem cell self-renewal and differentiation. EPOP acts as a bridge between the PRC2 complex and the elongin BC E3 ubiquitin ligase complexes. This interaction is required to fine-tune the transcriptional status of polycomb group target genes in embryonic stem cells by restricting excessive activity of the PRC2 complex.

Properties: The core of PRC2 is organized into an upper catalytic lobe comprised of EZH1/2, EED, and the C-terminus of SUZ12, and a lower regulatory lobe containing RBBP4/7 and the N-terminus of SUZ12.

Gene Ontology: negative regulation of transcription by RNA polymerase II (GO:0000122); nucleus (GO:0005634); heterochromatin formation (GO:0031507); ESC/E(Z) complex (GO:0035098); histone methyltransferase activity (H3-K27 specific) (GO:0046976)